MNXR119301: reaction in the MetaNetX namespace

Reaction: a [SoxY protein]-L-cysteine (MNXM147007) + H(+) (MNXM1) + sulfite (MNXM726339) = [a SoxY protein]-S-sulfinyl-L-cysteine (MNXM148687) + H2O (WATER)
Mass and charge balanced.
Compounds:
- a [SoxY protein]-L-cysteine (MNXM147007; metacycM:SoxZY-L-Cysteine), C3H5NOS*2, charge 0, SMILES [*]N[C@@H](CS)C([*])=O
- H(+) (MNXM1; mnx:PROTON), H, charge 1, SMILES [H+]
- sulfite (MNXM726339; chebi:17359), O3S, charge -2, SMILES O=S([O-])[O-]
- [a SoxY protein]-S-sulfinyl-L-cysteine (MNXM148687; metacycM:SoxY-Systeine-Sulfinate), C3H4NO3S2*2, charge -1, SMILES [*]N[C@@H](CSS(=O)[O-])C([*])=O
- H2O (WATER; mnx:WATER), H2O, charge 0, SMILES [H]O[H]

The same reaction in each source database:
- MetaCyc RXN-15347: a [SoxY protein]-L-cysteine + sulfite + H+ = [a SoxY protein]-S-sulfinyl-L-cysteine + H2O
